Hexahomomethionine (cpd17423) in ModelSEED biochemistry

formula C11H23NO2S, charge 0; SMILES CSCCCCCCCC[C@H]([NH3+])C(=O)[O-]; InChIKey XVGBKWQWYRNGDG-JTQLQIEISA-N

Synonyms: (2S)-2-azaniumyl-10-(methylsulfanyl)decanoate; L-hexahomomethionine

KEGG C17233; MetaCyc CPDQT-277; ChEBI 134636

Formed in:
- L-Amino acid + 10-Methylthio-2-decanoic acid <=> 2-Oxo acid + Hexahomomethionine (rxn14055, EC 2.6.1.-)
- 10-Methylthio-2-decanoic acid + Amino-Acids-20 <=> Hexahomomethionine + 2-Oxo-carboxylates (rxn27073, EC 2.6.1.-)
Consumed in:
- 2 NADPH + 2 O2 + 2 H+ + Hexahomomethionine => 3 H2O + 2 NADP + CO2 + 9-Methylthiononanaldoxime (rxn14161, EC 1.14.13.-)
- NADPH + O2 + Hexahomomethionine => H2O + NADP + N-hydroxyhexahomomethioniate (rxn23327, EC 1.14.13.-)
- 2 O2 + Hexahomomethionine + 2 Reduced flavin <=> 3 H2O + CO2 + 2 H+ + 2 Flavin + 9-Methylthiononanaldoxime (rxn43025)
- O2 + Hexahomomethionine + Reduced flavin <=> H2O + 2 H+ + Flavin + N-hydroxyhexahomomethioniate (rxn48507)
- O2 + Hexahomomethionine + reduced [NADPH--hemoprotein reductase] <=> H2O + 2 H+ + N-hydroxyhexahomomethioniate + oxidized [NADPH--hemoprotein reductase] (rxn49706)
- 2 O2 + Hexahomomethionine + 2 reduced [NADPH--hemoprotein reductase] <=> 3 H2O + CO2 + 2 H+ + 9-Methylthiononanaldoxime + 2 oxidized [NADPH--hemoprotein reductase] (rxn50168)